NTRK1: pathway-derived functional interactions
Reactome functional interaction network. Organism: Homo sapiens.

- NTRK1 acts on [activation, same complex, shared input] SHC2, SHC3.
- NTRK1 acts on [activation] AGAP2, DNAJA3, EPB41L1, MAPK1, MAPK3, RASGRF1, RHOG.
- NTRK1 acts on [catalysis, same complex] RAP1A.
- NTRK1 acts on [catalysis] STAT3.
- NTRK1 acts on and is acted on by [activation, same complex, shared input] PIK3CA, PIK3R1.
- NTRK1 inhibits (-) [activation, inhibition] NGFR.
- NTRK1 inhibits (-) [inhibition] CHUK, IKBKB, IKBKG.
- NTRK1 inhibits (-) and is acted on by [activation, inhibition, same complex, shared input] PRKCI, PRKCZ, SQSTM1.
- NTRK1 inhibits (-) and is acted on by [activation, inhibition] IRAK1, RIPK2, TRAF6.
- NTRK1 is acted on by [activation, same complex, shared input] NGF.
- NTRK1 is acted on by [activation] DNM1, DYNLT1.
- NTRK1 is acted on by [catalysis] DNAL4.
- NTRK1 is acted on by [expression control] SMARCB1, SP1.
- NTRK1 is functionally linked, without direction, to [same complex, shared input] ABL1, ADCYAP1, ADCYAP1R1, ADORA2A, AP2A1, AP2A2, AP2B1, AP2M1, AP2S1, ARHGAP32, BRAF, CLTA, CLTC, CRK, CRKL, FAIM, FRS2, GIPC1, IRS1, IRS2, KIDINS220, MATK, NEDD4L, NTF3, PIK3CB, PIK3R2, PLCG1, RAPGEF1, RGS19, RIT1, RIT2, SH3GL2, SHC1, TRPV1, YWHAB.
- NTRK1 is inhibited by (-) [inhibition] MAGED1.